Ttk (MGI:MGI:1194921)
Organism: Mus musculus
Type: Gene Ontology causal activity model

Annotated activities:
- Ttk has identical protein binding; input Ttk; occurs in oocyte [PMID 21558374]
- Ttk acts causally upstream of or within meiotic spindle assembly checkpoint signaling (occurs in oocyte; happens during female meiosis I) [PMID 21558374]
- Ttk acts causally upstream of or within peptidyl-threonine phosphorylation [PMID 1375325]
- Ttk acts causally upstream of or within protein autophosphorylation [PMID 1375325]
- Ttk acts causally upstream of or within meiotic prometaphase I (occurs in oocyte; happens during female meiosis I) [PMID 21558374]
- Ttk acts causally upstream of or within spindle assembly checkpoint signaling (occurs in oocyte) [PMID 32284991]
- Ttk acts causally upstream of or within protein localization to chromosome (occurs in oocyte; happens during female meiosis I; input Aurkc) [PMID 21558374]
- Ttk acts causally upstream of or within female meiosis chromosome segregation (occurs in oocyte; happens during female meiosis I) [PMID 21558374]
- Ttk acts causally upstream of or within peptidyl-serine phosphorylation [PMID 1375325]
- Ttk acts causally upstream of or within peptidyl-tyrosine phosphorylation [PMID 1375325]
- Ttk acts causally upstream of or within protein localization to kinetochore (occurs in oocyte; happens during female meiosis I; input Mad1l1) [PMID 21558374]
- Ttk acts causally upstream of or within protein localization to meiotic spindle midzone (occurs in oocyte; happens during female meiosis I; input Aurkc) [PMID 21558374]
- Ttk has protein serine/threonine/tyrosine kinase activity [PMID 1375325]
Other statements:
- Ttk (located in kinetochore (part of oocyte; existence starts and ends during female meiosis I)) [PMID 21558374]
- Ttk (located in membrane) [PMID 1375325]
- Ttk (located in not membrane) [PMID 1375325]